LPS and Citrate Signaling and Inflammation (SMP0100046, PW101069)

Organism: Homo sapiens
Category: Protein Pathway / Immunological; Pathogen-Activated Signaling; Cellular Response

Steps
1. NADPH => NADP; in Cytoplasm
2. FAD => FADH; catalyst: Succinate dehydrogenase (SDHC, SDHB, SDHD, SDHA); in Mitochondrial Inner Membrane
3. NADP => Pyruvic acid; in Cytoplasm
4. Pyruvic acid => Hydrogen ion + NADPH; in Cytoplasm
5. Transport: Citrate [Mitochondrial Inner Membrane] => Citrate [Mitochondrial Outer Membrane]; transporter: Tricarboxylate transport protein, mitochondrial (SLC25A1)
6. Citrate => Acetyl-CoA; catalyst: ATP-citrate synthase (ACLY); in Cytoplasm
7. Acetyl-CoA => Malonyl-CoA; catalyst: Acetyl-CoA carboxylase 1 (ACACA); in Cytoplasm
8. Malonyl-CoA => Fatty Acid; in Cytoplasm
9. Citrate => 2-Oxobutanedioate; in Cytoplasm
10. Acetyl Coenzyme A + 2-Oxobutanedioate => Citrate; catalyst: Citrate synthase, mitochondrial (CS); in Mitochondrion
11. 2-Oxobutanedioate => 2-Hydroxybutanedioate; catalyst: Malate dehydrogenase, cytoplasmic (MDH1); in Cytoplasm
12. 2-Hydroxybutanedioate => Pyruvic acid; catalyst: NADP-dependent malic enzyme (ME1); in Cytoplasm

Regulation
Citrate inhibits (-) Succinate dehydrogenase (SDHC, SDHB, SDHD, SDHA)
Citrate inhibits (-) 6-phosphofructokinase, muscle type
CHUK-IKBKB-IKBKG complex (IKBKB, CHUK, IKBKG) activates (+) NFKB1,NFKBIA,RELA Complex with Phosphate (NFKB1, NFKBIA, RELA)
LPS Receptor Complex (TLR4, CD14, LY96) activates (+) CHUK-IKBKB-IKBKG complex (IKBKB, CHUK, IKBKG)
[Myeloid differentiation primary response protein MyD88:Toll/interleukin-1 receptor domain-containing adapter protein:TNF receptor-associated factor 6] activates (+) LPS Receptor Complex (TLR4, CD14, LY96)
Lipopolysaccharide activates (+) LPS Receptor Complex (TLR4, CD14, LY96)
NFKB1,NFKBIA,RELA Complex with Phosphate (NFKBIA, NFKB1, RELA) activates (+) Nuclear factor NF-kappa-B p105 subunit (NFKB1)

Proteins
ATP-dependent 6-phosphofructokinase subunit alpha (PFK1, P16861); Succinate dehydrogenase [ubiquinone] flavoprotein subunit, mitochondrial (SDHA, P31040); Inhibitor of nuclear factor kappa-B kinase subunit beta (IKBKB, O14920); Succinate dehydrogenase [ubiquinone] cytochrome b small subunit, mitochondrial (SDHD, O14521); Tricarboxylate transport protein, mitochondrial (SLC25A1, P53007); Succinate dehydrogenase cytochrome b560 subunit, mitochondrial (SDHC, Q99643); Transcription factor p65 (RELA, Q04206); NF-kappa-B essential modulator (IKBKG, Q9Y6K9); Nuclear factor NF-kappa-B p105 subunit (NFKB1, P19838); Toll/interleukin-1 receptor domain-containing adapter protein (TIRAP, P58753); Malate dehydrogenase, cytoplasmic (MDH1, P40925); NADP-dependent malic enzyme (ME1, P48163); Myeloid differentiation primary response protein MyD88 (MYD88, Q99836); ATP-citrate synthase (ACLY, P53396); TNF receptor-associated factor 6 (TRAF6, Q9Y4K3); Acetyl-CoA carboxylase 1 (ACACA, Q13085); Citrate synthase, mitochondrial (CS, O75390); Lymphocyte antigen 96 (LY96, Q9Y6Y9); Monocyte differentiation antigen CD14 (CD14, P08571); NF-kappa-B inhibitor alpha (NFKBIA, P25963); Toll-like receptor 4 (TLR4, O00206); Inhibitor of nuclear factor kappa-B kinase subunit alpha (CHUK, O15111); Succinate dehydrogenase [ubiquinone] iron-sulfur subunit, mitochondrial (SDHB, P21912)

Metabolites
2-Hydroxybutanedioate; 2-Oxobutanedioate; Acetyl Coenzyme A; Acetyl-CoA; Citrate; FAD; FADH; Fatty Acid; Hydrogen ion; Lipopolysaccharide; Malonyl-CoA; NADP; NADPH; Pyruvic acid

Summary
Lipopolysaccharides (LPS) are essential to the structure and function of the Gram-negative bacterial outer membrane, providing both stability (via an increased negative charge) and protection. Also referred to as lipoglycans and endotoxins, these large molecules are potent activators of animal immune systems. Following detection by macrophage and dendritic cell TLR4 (Toll-like receptor 4), signalling cascades activate transcription factors such as NF-κB which lead to the production of pro-inflammatory molecules (e.g. cytokines, prostaglandins, ROS, and nitric oxide). Inflammation, the body's response to infection and injury, is vital for the elimination of harmful irritants and the initiation of tissue repair. The production of citrate is upregulated in LPS-activated dendritic cells (via upregulation of glycolysis) in order to increase the rate of fatty acid biosynthesis. Fatty acids are vital for cytokine production and for extending the cell membrane in order to allow for more antigens to be presented. A mitochondrial citrate transport protein exports citrate into the cytoplasm where it is catabolized into acetyl-CoA and oxaloacetate. Acetyl-CoA is incorporated into phospholipids and used to acetylate proteins. Oxaloacetate can be broken down further into NADPH which is required to synthesize reactive oxygen species (ROS) and nitric oxide (NO).

References
PMID 24445237, PMID 25619261, PMID 24361092, PMID 29459863, PMID 21867483, PMID 9809442, PMID 12549038, PMID 14702039, PMID 29031613, PMID 23393310, PMID 29226520, PMID 2528496, PMID 9090057